# carbachol
Type: synthetic organic, approved drug

Targets:
1. M1 receptor [Chrm1] (agonist, full agonist; pKi 3.9; rat; PMID 12235229)
2. M1 receptor [CHRM1] (agonist, full agonist; pKi 3.2-5.3; human; PMID 9224827, 9614217, 10323594)
3. M2 receptor [Chrm2] (agonist, full agonist; pKi 5.7; rat; PMID 9454790)
4. M2 receptor [CHRM2] (agonist, full agonist; pKi 4.2-5.7; human; PMID 12235229, 9224827)
5. M3 receptor [CHRM3] (agonist, full agonist; pKi 4.0-4.4; human; PMID 12235229, 9224827, 10323594)
6. M3 receptor [Chrm3] (agonist, full agonist; pKi 4.2; rat; PMID 12235229)
7. M4 receptor [CHRM4] (agonist, full agonist; pKi 4.3-4.9; human; PMID 9224827, 10323594)
8. M5 receptor [CHRM5] (agonist, full agonist; pKi 4.9; human; PMID 10323594, 16002459, 27461343)